Reaction: dodecanoyl-CoA (MNXM1092909) + an oxidized electron-transfer flavoprotein (MNXM53428) = (2E)-dodecenoyl-CoA (MNXM1104661) + a reduced electron-transfer flavoprotein (MNXM2229)
Not balanced or not checked.
Compounds:
- dodecanoyl-CoA (MNXM1092909; chebi:57375), C33H54N7O17P3S, charge -4, SMILES CCCCCCCCCCCC(=O)SCCNC(=O)CCNC(=O)[C@H](O)C(C)(C)COP(=O)([O-])OP(=O)([O-])OC[C@H]1O[C@@H](N2C=NC3=C2N=CN=C3N)[C@H](O)[C@@H]1OP(=O)([O-])[O-]
- an oxidized electron-transfer flavoprotein (MNXM53428; metacycM:ETF-Oxidized), C13H10N4O2*, charge -1, SMILES [*]CN1C2=CC(C)=C(C)C=C2N=C2C(=O)[N-]C(=O)N=C21
- (2E)-dodecenoyl-CoA (MNXM1104661; chebi:57330), C33H52N7O17P3S, charge -4, SMILES CCCCCCCCC/C=C/C(=O)SCCNC(=O)CCNC(=O)[C@H](O)C(C)(C)COP(=O)([O-])OP(=O)([O-])OC[C@H]1O[C@@H](N2C=NC3=C2N=CN=C3N)[C@H](O)[C@@H]1OP(=O)([O-])[O-]
- a reduced electron-transfer flavoprotein (MNXM2229; metacycM:ETF-Reduced), C13H13N4O2*, charge 0, SMILES [*]CN1C2=C(C=C(C)C(C)=C2)NC2=C1NC(=O)NC2=O

The same reaction in each source database:
- MetaCyc: lauroyl-CoA + an oxidized electron-transfer flavoprotein + H+ => (2E)-dodec-2-enoyl-CoA + a reduced electron-transfer flavoprotein
- ModelSEED: H+ + Lauroyl-CoA + ETF-Oxidized = (2E)-Dodecenoyl-CoA + ETF-Reduced

Names: lauroyl-CoA dehydrogenase; medium-chain acyl-CoA dehydrogenase
EC numbers: 1.3.8.7 (medium-chain acyl-CoA dehydrogenase)
Source identifiers: MetaCyc RXN-14262, ModelSEED rxn47231
MetaNetX MNXR118590
